Type: protein
Organism: Homo sapiens

Targets:
1. [this protein] down-regulates MLXIPL (indirect). PMID 24841198
2. [this protein] up-regulates the activity of LRP6 by phosphorylation at Ser1490. PMID 35277657
3. [this protein] up-regulates the activity of PIK3R1 by phosphorylation at Ser154. PMID 27478041
4. [this protein] up-regulates the activity of [this protein] by phosphorylation at Ser343. PMID 27478041
5. [this protein] down-regulates CDK5R1 by phosphorylation at Ser91. PMID 24561619
6. [this protein] down-regulates CEP250 by phosphorylation at Ser2392. PMID 20708153
7. [this protein] down-regulates CRTC2 by phosphorylation at Ser171. PMID 20577053, PMID 16308421
8. [this protein] down-regulates the activity of EP300 by phosphorylation at Ser89. PMID 26983400
9. [this protein] down-regulates the quantity of IRS1 by phosphorylation at Ser794. PMID 24841198
10. [this protein] acts, with unknown effect, on CEP250 by phosphorylation at Ser2394. PMID 20708153
11. [this protein] acts, with unknown effect, on IRS1 by phosphorylation at Ser794. PMID 12624099

Regulator: SIK2
Identifier: Q9H0K1
Protein name: Serine/threonine-protein kinase SIK2